DUMP biosynthesis in Janthinobacterium sp. (strain Marseille) (Minibacterium massiliensis)

Class: Pyrimidine metabolism

Sub-pathway: dUMP from dCTP (dUTP route)
Step 1 of 2: dCTP deaminase, gene dcd (mma_1184), UniProt A6SX77, EC 3.5.4.13
  dCTP + H2O + H(+) = dUTP + NH4(+) [RHEA:22680]
  Function: Catalyzes the deamination of dCTP to dUTP.
  Evidence for the pathway: by sequence model
Step 2 of 2: Deoxyuridine 5'-triphosphate nucleotidohydrolase, gene dut (mma_0825), UniProt A6SW68, EC 3.6.1.23
  dUTP + H2O = dUMP + diphosphate + H(+) [RHEA:10248]
  Cofactors: Mg(2+)
  Function: This enzyme is involved in nucleotide metabolism: it produces dUMP, the immediate precursor of thymidine nucleotides and it decreases the intracellular concentration of dUTP so that uracil cannot be incorporated into DNA.
  Evidence for the pathway: by sequence model
